MNXR201243: reaction in the MetaNetX namespace

Reaction: sulfur (MNXM1107418) + 3-hydroxypent-4-ene nitrile (MNXM1374502) + sulfate (MNXM58) = (Z)-(2R)-2-hydroxy-3-butenyl-N-(sulfonatooxy)methanimidothioate (MNXM1368610)
Mass and charge balanced.

The same reaction in each source database:
- Rhea 69296: (Z)-(2R)-2-hydroxy-3-butenyl-N-(sulfonatooxy)methanimidothioate = 3-hydroxypent-4-ene nitrile + sulfur + sulfate
